UDP-2-amino-4-acetamido-2,4,6-trideoxy-beta-L-idopyranose (cpd33706) in ModelSEED biochemistry

formula C17H27N4O15P2, charge -1, mass 589.366; SMILES CC(=O)N[C@H]1[C@@H](OP(=O)([O-])OP(=O)([O-])OC[C@H]2O[C@@H](n3ccc(=O)[nH]c3=O)[C@H](O)[C@@H]2O)O[C@@H](C)[C@@H]([NH3+])[C@@H]1O; InChIKey FUUMLYWEEZBCQR-GOGQOHCTSA-M

Synonyms: UDP-4-amino-4,6-dideoxy-N-acetyl-beta-L-idosamine

MetaCyc CPD-18462

Consumed in:
- Acetyl-CoA + UDP-2-amino-4-acetamido-2,4,6-trideoxy-beta-L-idopyranose <=> CoA + H+ + UDP-2,4-diacetamido-2,4,6-trideoxy-beta-L-idopyranose (rxn46997)
- 2-Oxoglutarate + UDP-2-amino-4-acetamido-2,4,6-trideoxy-beta-L-idopyranose <=> L-Glutamate + UDP-2-acetamido-2,6-dideoxy-beta-L-arabino-hexos-4-ulose (rxn48067)